Caption: Cannabinoid biosynthesis in Cannabis sativa. (a) Cannabinoid biosynthesis pathway. Enzymatic reactions are symbolised with black arrows, nonenzymatic decarboxylations with orange arrows and delta symbols. (b) Simplified phylogeny of Berberine Bridge‐Like (BBL) enzymes. Clades A (blue), B (red) and C (yellow) form the Cannabis‐specific clade (purple), as defined previously (van Velzen and Schranz 2021). Clade H (grey) comprises uncharacterised C. sativa sequences as well as the Humulus lupulus sequence referred to as Hop‐BBL. Extant THCAS, CBCAS, CBDAS and Hop‐BBL genes are detailed on the right; internal nodes corresponding to ancestral A1A2a, Ca and HCa are on the left. Abbreviated molecules: CBC, cannabichromene; CBCA, cannabichromenic acid; CBD, cannabidiol; CBDA, cannabidiolic acid; CBGA, cannabigerolic acid; FAD, flavin adenine dinucleotide; GPP, geranyl pyrophosphate; THC, (−)‐trans‐Δ9‐tetrahydrocannabinol; THCA, (−)‐trans‐Δ9‐tetrahydrocannabinolic acid. Abbreviated enzymes: CBCAS, CBCA synthase; CBDAS, CBDA synthase; CsPT4, C. sativa prenyltransferase 4; THCAS, THCA synthase
Paper: Resurrected Ancestral Cannabis Enzymes Unveil the Origin and Functional Evolution of Cannabinoid Synthases. Cloé Villard, et al. Plant Biotechnol J. 2026 Apr;24(4). PMC13140220, F1
Pathway figure: Cannabinoid biosynthesis in Cannabis sativa
